# Tgfb1 (transforming growth factor, beta 1)

Organism: Mus musculus
Source: TRRUST v2
Content: regulatory links found by sentence-based text mining and checked by hand

Activated targets (3):
- Col1a2 (collagen, type I, alpha 2): PMID 15345715
- Klf6 (Kruppel-like transcription factor 6): PMID 16164628
- Foxp3 (forkhead box P3): PMID 19046990

Repressed targets (1):
- Tbx21 (T-box 21): PMID 16237056

Targets, direction not stated (1):
- Mycn (Mycn proto-oncogene, bHLH transcription factor): PMID 16931907
